A KEGG ortholog group

Reactions catalysed:
(3S)-Citramalyl-CoA <=> Acetyl-CoA + Pyruvate (R00237)
L-Malyl-CoA <=> Acetyl-CoA + Glyoxylate (R00473)
Propanoyl-CoA + Glyoxylate <=> L-erythro-3-Methylmalyl-CoA (R00934)

Pathways:
Glyoxylate and dicarboxylate metabolism (map00630)
C5-Branched dibasic acid metabolism (map00660)
Methane metabolism (map00680)
Carbon fixation pathways in prokaryotes (map00720)
Metabolic pathways (map01100)
Microbial metabolism in diverse environments (map01120)
Carbon metabolism (map01200)

Modules:
Formaldehyde assimilation, serine pathway (M00346)
Ethylmalonyl pathway (M00373)
3-Hydroxypropionate bi-cycle (M00376)

Functional classification:
Enzymes > 4. Lyases > 4.1  Carbon-carbon lyases > 4.1.3  Oxo-acid-lyases > 4.1.3.24  malyl-CoA lyase
Enzymes > 4. Lyases > 4.1  Carbon-carbon lyases > 4.1.3  Oxo-acid-lyases > 4.1.3.25  (S)-citramalyl-CoA lyase

The ortholog described above: malyl-CoA/(S)-citramalyl-CoA lyase
KEGG ortholog K08691
Symbol: mcl
EC: 4.1.3.24, 4.1.3.25

Cross-references:
COG: COG2301
GO: 0050083 0047777

References:
Fulton GL et al. Molecular cloning of a malyl coenzyme A lyase gene from Pseudomonas sp. strain AM1, a facultative methylotroph. J Bacteriol 160:718-23 (1984) PMID:6094488
Friedmann S et al. Properties of R-citramalyl-coenzyme A lyase and its role in the autotrophic 3-hydroxypropionate cycle of Chloroflexus aurantiacus. J Bacteriol 189:2906-14 (2007) doi:10.1128/JB.01620-06
Herter S et al. L-Malyl-coenzyme A lyase/beta-methylmalyl-coenzyme A lyase from Chloroflexus aurantiacus, a bifunctional enzyme involved in autotrophic CO(2) fixation. J Bacteriol 184:5999-6006 (2002) doi:10.1128/JB.184.21.5999-6006.2002
